1,3,7-Trimethyluric acid
KEGG compound C16361
Also called: 1,3,7-Trimethylurate

[Properties]
  Formula: C8H10N4O3
  Exact mass: 210.0753
  Mol weight: 210.19

[Reactions]
  Caffeine + Ubiquinone + H2O <=> 1,3,7-Trimethyluric acid + Ubiquinol (R07980, EC 1.17.5.2)
  1,3,7-Trimethyluric acid + Oxygen + 2 H2O <=> 3,6,8-Trimethylallantoin + CO2 + Hydrogen peroxide (R07981, EC 1.7.3.3)
  1,3,7-Trimethyluric acid + NADH + H+ + Oxygen <=> 1,3,7-Trimethyl-5-hydroxyisourate + NAD+ + H2O (R11153, EC 1.14.13.212)

[Pathways]
  Caffeine metabolism (map00232)
  Microbial metabolism in diverse environments (map01120)

[Classification]
  Phytochemical compounds > Alkaloids > Others > Purine alkaloids

[Cross-references]
  CAS: 5415-44-1
  PubChem: 47205669
  ChEBI: 691622
  PDB-CCD: EXU[PDBj]
  J-GLOBAL: J2.233K
